Organism: Homo sapiens

Regulation collected from pathway and interaction resources:
1. Signalling regulators without a cited paper, each activates [this gene product]: AGT, AVP, AZI2, CXCL8, F2, NAA25, NAPSA, NCKAP1, OSGEPL1 [KEGG]
2. FOXP3 (Forkhead box protein P3) regulates transcription of [this gene product] [HTRIdb; PMID 20554955]
3. hsa-miR-595 targets the mRNA of [this gene product] [miRTarBase; PMID 22101077]
4. 5497152 acts on [this gene product] [Guide2Pharma; PMID 18297070, 19386608]

Intercellular roles and location: cell surface, extracellular, intracellular, plasma membrane, plasma membrane transmembrane, receptor, transmembrane
SIGNOR pathways: GPCR_HCC

Target: LPAR6
Identifier: P43657
Protein name: Lysophosphatidic acid receptor 6